Reaction: Phomamide + 2 H2O = 4-O-dimethylallyl-L-tyrosine + L-serine
Mass and charge balanced.
Compounds:
- Phomamide (MNXM101797; chebi:218115), C17H22N2O4, charge 0, SMILES CC(C)=CCOC1=CC=C(C[C@@H]2NC(=O)[C@H](CO)NC2=O)C=C1
- H2O (WATER; mnx:WATER), H2O, charge 0, SMILES [H]O[H]
- 4-O-dimethylallyl-L-tyrosine (MNXM146254; chebi:78314), C14H19NO3, charge 0, SMILES CC(C)=CCOC1=CC=C(C[C@H]([NH3+])C(=O)[O-])C=C1
- L-serine (MNXM737787; chebi:33384), C3H7NO3, charge 0, SMILES [NH3+][C@@H](CO)C(=O)[O-]

The same reaction in each source database:
- MetaCyc: 4-O-prenyl-L-tyrosine + L-serine = phomamide + 2 H2O
- ModelSEED: L-Serine + 4-O-dimethylallyl-L-tyrosine = 2 H2O + phomamide

Names: SirP

Source identifiers: MetaCyc RXN-15420, ModelSEED rxn40678
MetaNetX MNXR119355
